EC 2.1.4.3: L-arginine:L-lysine amidinotransferase (BRENDA)
Reaction: L-arginine + L-lysine = L-ornithine + L-homoarginine
Class: Transferases > Transferring one-carbon groups > Amidinotransferases
Synonyms: amidinotransferase, amtA, L-arginine:lysine amidinotransferase

Protein:
- Pseudomonas savastanoi pv. phaseolicola, Pseudomonas savastanoi pv. phaseolicola 1448A, Pseudomonas savastanoi pv. phaseolicola NPS3121 [Li 2016, Lopez-Lopez 2004, Aguilera 2007, Hernandez-Guzman 2001]

Natural substrates and products:
- L-arginine + L-lysine -> L-ornithine + L-homoarginine; Pseudomonas savastanoi pv. phaseolicola, Pseudomonas savastanoi pv. phaseolicola NPS3121 [Lopez-Lopez 2004, Aguilera 2007, Hernandez-Guzman 2001]
- L-arginine + L-lysine <=> L-ornithine + L-homoarginine; Pseudomonas savastanoi pv. phaseolicola, Pseudomonas savastanoi pv. phaseolicola 1448A [Li 2016]
- L-ornithine + L-homoarginine <=> L-arginine + L-lysine; Pseudomonas savastanoi pv. phaseolicola, Pseudomonas savastanoi pv. phaseolicola 1448A [Li 2016]

Substrates and products:
- no activity with glycine, 6-aminocaproic acid, norleucine and L-2,3-diaminopropionic acid as amidine acceptor or guanidinoacetic acid as amidine donor; Pseudomonas savastanoi pv. phaseolicola, Pseudomonas savastanoi pv. phaseolicola 1448A [Li 2016]
- no activity with guanidinoacetic acid as amidine donor. No activity with norleucine, 6-aminocaproic acid, glycine and L-Dap as amidine acceptor; Pseudomonas savastanoi pv. phaseolicola, Pseudomonas savastanoi pv. phaseolicola 1448A [Li 2016]
- L-ornithine + L-canavanine -> L-arginine + ?; Pseudomonas savastanoi pv. phaseolicola, Pseudomonas savastanoi pv. phaseolicola 1448A [Li 2016]
- L-ornithine + L-canavanine <=> L-arginine + O-aminohomoserine; Pseudomonas savastanoi pv. phaseolicola [Li 2016]

Function:
- metabolism (phaseolotoxin production depends upon the activity of the enzyme gene); Pseudomonas savastanoi pv. phaseolicola [Hernandez-Guzman 2001]

Variants:
- M243P/H244N (the mutation has no effect on substrate specificity or catalytic efficiency compared to the wild type enzyme); Pseudomonas savastanoi pv. phaseolicola [Li 2016]
- M243P/H244N (there is no detectable difference about catalytic efficiency between the mutant and the wild type enzyme); Pseudomonas savastanoi pv. phaseolicola [Li 2016]
- M246S (the mutation abolishes amidinotransferase activity); Pseudomonas savastanoi pv. phaseolicola [Li 2016]
- M246S (the mutation abolishes the enzyme activity); Pseudomonas savastanoi pv. phaseolicola [Li 2016]

Subunits:
- x * 40000, His-tagged enzyme, SDS-PAGE; Pseudomonas savastanoi pv. phaseolicola [Li 2016]
- x * 40000, His6-tagged enzyme, SDS-PAGE; Pseudomonas savastanoi pv. phaseolicola [Li 2016]
- x * 41360, calculated from amino acid sequence; Pseudomonas savastanoi pv. phaseolicola [Hernandez-Guzman 2001]

Cloning:
- expressed in Escherichia coli BL21 cells; Pseudomonas savastanoi pv. phaseolicola [Li 2016]

Purification:
- ammonium sulfate precipitation, Ni-NTA column chromatography and Superdex S200 gel filtration; Pseudomonas savastanoi pv. phaseolicola [Li 2016]

Names used:
- amidinotransferase; Pseudomonas savastanoi pv. phaseolicola [Li 2016]
- amtA; Pseudomonas savastanoi pv. phaseolicola [Li 2016, Lopez-Lopez 2004, Aguilera 2007, Hernandez-Guzman 2001]
- L-arginine:lysine amidinotransferase; Pseudomonas savastanoi pv. phaseolicola [Aguilera 2007]

References:
[Li 2016] Li, M.; Chen, L.; Deng, Z.; Zhao, C. Characterization of AmtA, an amidinotransferase involved in the biosynthesis of phaseolotoxins (2016), FEBS Open Bio, 6, 603-609 .
[Lopez-Lopez 2004] Lopez-Lopez, K.; Hernandez-Flores, J.; Cruz-Aguilar, M.; Alvarez-Morales, A. In Pseudomonas syringae pv. phaseolicola, expression of the argK gene, encoding the phaseolotoxin-resistant ornithine carbamoyltransferase, is regulated indirectly by temperature and directly by a precursor resembling carbamoylphosphate (2004), J. Bacteriol., 186, 146-153 .
[Aguilera 2007] Aguilera, S.; Lopez-Lopez, K.; Nieto, Y.; Garciduenas-Pina, R.; Hernandez-Guzman, G.; Hernandez-Flores, J.; Murillo, J.; Alvarez-Morales, A. Functional characterization of the gene cluster from Pseudomonas syringae pv. phaseolicola NPS3121 involved in synthesis of phaseolotoxin (2007), J. Bacteriol., 189, 2834-2843 .
[Hernandez-Guzman 2001] Hernandez-Guzman, G.; Alvarez-Morales, A. Isolation and characterization of the gene coding for the amidinotransferase involved in the biosynthesis of phaseolotoxin in Pseudomonas syringae pv. phaseolicola (2001), Mol. Plant Microbe Interact., 14, 545-554 .